Pathway figure: Control of cell cycle transcription during G1 and S phases
Paper: Control of cell cycle transcription during G1 and S phases. Cosetta Bertoli, et al. Nat Rev Mol Cell Biol. ;14(8):518-528. PMC4569015, F2
Text mining of the figure suggests these Homo sapiens genes: CDK2, E2F1, E2F2, E2F3, E2F7, E2F8, E2F6, C2

Caption: a | Inactivation of E2F-dependent cell cycle transcription involves multiple negative feedback mechanisms. b | In mammalian cells, G1 cyclin–cyclin-dependent kinase (CDK) (cyclin E–CDK2) together with S phase cyclin–CDK (cyclin A–CDK2) targets the S phase cyclin-specific inhibitor p27 for degradation. The subsequent increase in CDK2 activity results in phosphorylation and release of the activator E2F1, E2F2 and E2F3 transcription factors from gene promoters, thus inactivating transcription. In addition, the E2F targets E2F6, E2F7 and E2F8 accumulate when cells progress to S phase, and they repress transcription when bound to target promoters. The negative feedback mechanism involving the E2F target S phase kinase-associated protein 2 (SKP2), which has a role in targeting E2F1 for degradation via the SCF (SKP2–cullin 1–F-box protein) ubiquitin ligase pathway, has been omitted for simplicity. c | Activation of G1–S transcription in budding yeast results in the accumulation of ~300 gene products, including Nrm1, Cln1, Cln2, Clb5 and Clb6. Some of these proteins are directly or indirectly involved in turning off transcription, thereby forming a negative feedback loop. Cln1–Cdk and Cln2–Cdk prime the Clb–Cdk-specific inhibitor Sic1 for Clb-Cdk phosphorylation, which targets it for degradation (not shown). Clb–Cdk-dependent phosphorylation of SBF (SCB-binding factor) components releases SBF from promoters, and this leads to the inactivation of transcription. MBF (MCB-binding factor)-dependent transcription is inactivated through binding of the MBF-associated co-repressor Nrm1.
